GMP biosynthesis in Vibrio campbellii (strain ATCC BAA-1116)

Class: Purine metabolism

Sub-pathway: GMP from XMP (L-Gln route)
Step 1 of 1: GMP synthase [glutamine-hydrolyzing], gene guaA (VIBHAR_01077), UniProt A7MU26, EC 6.3.5.2
  XMP + L-glutamine + ATP + H2O = GMP + L-glutamate + AMP + diphosphate + 2 H(+) [RHEA:11680]
  Function: Catalyzes the synthesis of GMP from XMP.
  Evidence for the pathway: by sequence model
